# Cdc28p/Cln2p complex
Organism: Saccharomyces cerevisiae S288C
Source: CYC2008 curated catalogue

Subunits:
- CDC28
- CLN2

Method: Co-purification
References: PMID 2142620